Organism: Homo sapiens

Steps in order:

1. ATF6:HSPA5 (ATF6-alpha:BiP) dissociates and HSPA5 binds unfolded protein
Inputs: ATF6:BiP [endoplasmic reticulum membrane] + unfolded protein [endoplasmic reticulum lumen]
Outputs: ATF6-alpha [endoplasmic reticulum membrane] + BiP:Unfolded Protein [endoplasmic reticulum lumen]
ATF6-alpha is a transmembrane protein located in the endoplasmic reticulum (ER) membrane with N-terminal cytoplasmic and C-terminal luminal domains. BiP binds the luminal domain of ATF6-alpha via the substrate binding domain of BiP. Binding of BiP blocks 2 Golgi localization sequences on ATF6-alpha, maintaining ATF6-alpha in the ER.
BiP is also a general chaperone capable of binding unfolded proteins in the ER lumen. When chaperone activity in the ER is overwhelmed, BiP dissociates from ATF6-alpha and binds the excess unfolded proteins. It is unclear whether the dissociation is due to competition of unfolded proteins for BiP or to a more specific interaction between BiP and ATF6-alpha. The dissociation exposes the Golgi localization sequences of ATF6-alpha and allows ATF6-alpha to transit to the Golgi.
Where:
  ATF6:BiP = complex of ATF6-alpha, HSPA5
  ATF6-alpha: with glycosylated residue at 472, glycosylated residue at 584, glycosylated residue at 643
  BiP:Unfolded Protein = complex of HSPA5, unfolded protein
Evidence (PubMed): 12110171, 11821395, 15657421
Leads to: step 2

2. ATF6 (ATF6-alpha) translocates from the endoplasmic reticulum to the Golgi
Inputs: ATF6-alpha [endoplasmic reticulum membrane]
Outputs: ATF6-alpha [Golgi membrane]
The association between ATF6-alpha and BiP causes ATF6-alpha to be retained in the endoplasmic reticulum (ER). Once dissociated from BiP, the two Golgi Localization Sequences on ATF6-alpha are exposed and ATF6-alpha transits from the ER to the Golgi Apparatus.
Evidence (PubMed): 12110171, 11821395, 15657421
Leads to: step 3

3. MBTPS1 (S1P) cleaves ATF6 (ATF6-alpha)
Inputs: ATF6-alpha
Outputs: ATF6-alpha (aa 420-670) + ATF6(1-419)
Takes place in: Golgi membrane
Catalysed by: MBTPS1, serine-type endopeptidase activity (EC 3.4.21.-)
Once in the Golgi, ATF6-alpha undergoes two sequential proteolytic cleavages. S1P catalyzes the first of these, probably cleaving the ATF6-alpha polypeptide between residues 418 and 419 based on homology with known S1P cleavage sites in other proteins.
Where:
  ATF6-alpha (aa 420-670): with glycosylated residue at 472, glycosylated residue at 584, glycosylated residue at 643
Evidence (PubMed): 10564271, 15299016, 11163209
Leads to: step 4

4. MBTPS2 (S2P) cleaves ATF6 (ATF6-alpha)
Inputs: ATF6(1-419) [Golgi membrane]
Outputs: ATF6(1-380) [cytosol] + ATF6(380-419) [Golgi membrane]
Catalysed by: MBTPS2 [Golgi membrane], metalloendopeptidase activity (EC 3.4.24.-)
Once in the Golgi, ATF6-alpha undergoes two sequential proteolytic cleavages. S2P catalyzes the second of these, cleaving the ATF6-alpha S1P cleavage product within its transmembrane domain. This cleavage liberates a 50 kD N-terminal fragment with bZIP transcription factor activity into the cytosol.
Evidence (PubMed): 10564271, 15299016, 11163209
Leads to: step 5

5. ATF6 (ATF6-alpha) translocates from the cytosol to the nucleus
Inputs: ATF6(1-380) [cytosol]
Outputs: ATF6(1-380) [nucleoplasm]
The cytosolic N-terminal cleavage product of ATF6-alpha transits to the nucleus.
Evidence (PubMed): 10564271, 10856300
Leads on, in another pathway, to: Expression of XBP1(S); Expression of HSP90B1 (Endoplasmin); Expression of BIP (78 kDa Glucose-regulated protein, GRP78, HSPA5); Expression of Calreticulin; Expression of DDIT3 (CHOP, GADD153) in response to unfolded protein

Members (sub-pathways included) (12): ATF4, ATF6, CALR, DDIT3, HSP90B1, HSPA5, MBTPS1, MBTPS2, NFYA, NFYB, NFYC, XBP1

These steps make up the pathway: ATF6 (ATF6-alpha) activates chaperones
Reactome R-HSA-381033; GO: ATF6-mediated unfolded protein response (GO:0036500)

Parent pathway: Unfolded Protein Response (UPR)
Child pathways:
- ATF6 (ATF6-alpha) activates chaperone genes

ATF6-alpha is a transmembrane protein that normally resides in the Endoplasmic Reticulum (ER) membrane. Here its luminal C-terminal domain is associated with BiP, shielding 2 Golgi-targeting regions and thus keeping ATF6-alpha in the ER. Upon interaction of BiP with unfolded proteins in the ER, ATF6-alpha dissociates and transits to the Golgi where it is cleaved by the S1P and S2P proteases that reside in the Golgi, releasing the N-terminal domain of ATF6-alpha into the cytosol. After transiting to the nucleus, the N-terminal domain acts as a transcription factor to activate genes encoding chaperones.
Evidence (PubMed): 18436705, 25821458, 18038217, 18048764